BirA regulon
Pelobacter carbinolicus str. DSM 2380, RegPrecise 3

Biological process: Biotin biosynthesis
Effector: Biotin
Regulator family: BirA
Regulator locus tag: Pcar_1971
Regulog: BirA - Desulfuromonadales
Regulator type: Transcription factor
Regulation mode: repressor
Size: 7 genes in 2 operons
Method: comparative genomics reconstruction; positions are relative to the first gene's start codon

Regulated operons:
- bioB-bioD-bioA. Site: TTGTCAACC-(14)-TGTTGACAA at -137 (score 8.4). Genes: bioB (Pcar_1458): Biotin synthase (EC 2.8.1.6); bioD (Pcar_1459): Dethiobiotin synthetase (EC 6.3.3.3); bioA (Pcar_1460): Adenosylmethionine-8-amino-7-oxononanoate aminotransferase (EC 2.6.1.62).
- bioW-bioF-bioH-bioC. Site: ATGTCAACC-(14)-TGTTGACAA at -62 (score 8.2). Genes: bioW (Pcar_1666): Pimeloyl-CoA synthase (EC 6.2.1.14); bioF (Pcar_1665): 8-amino-7-oxononanoate synthase (EC 2.3.1.47); bioH (Pcar_1664): Biotin synthesis protein bioH; bioC (Pcar_1663): Biotin synthesis protein bioC.
